iEC1372_W3110: Other Amino Acid Metabolism
Organism: Escherichia coli str. K-12 substr. W3110
1 reaction and 1 gene.
The model file names no subsystems; reactions are grouped by the subsystem or pathway that their identifiers have in BiGG, VMH, KEGG or MetaCyc, so a group may be only a fragment of its pathway.

- Choline + NAD+ -> Betaine aldehyde + H+ + NADH in the cytosol. Choline dehydrogenase (EC 1.1.1.1), encoded by Y7U_RS01610.